FGD4 (Homo sapiens): relations recorded in Comparative Toxicogenomics Database
Gene-to-gene relations here were derived automatically, often by joining two papers through a shared chemical. They need not mean that one gene acts on the other.

FGD4 has its expression controlled by INS [PMID 28628672]; NOG [PMID 27188386].
FGD4 is affected by 17beta-hydroxy-5alpha-androstan-3-one [PMID 29581250]; 2,2',4,4'-Tetrabromodiphenyl ether [PMID 31675489]; 2,3,7,8-tetrachlorodibenzodioxine [PMID 17942748, 26238291, 32109520]; 2,4,6-tribromophenol [PMID 31675489]; 2-palmitoylglycerol [PMID 37199045]; 3,3',5,5'-tetrabromobisphenol A [PMID 31675489]; 3-isobutyl-1-methyl-7H-xanthine [PMID 28628672]; 4,4'-sulfonyldiphenol [PMID 28628672]; Arsenic [PMID 25304211]; FR900359 [PMID 37730182]; N(alpha)-methyl-L-tryptophan [PMID 31054353]; Resveratrol [PMID 18089832]; S-(1,2-dichlorovinyl)-L-cysteine [PMID 35811015]; acrolein [PMID 32699268]; all-trans-retinoic acid [PMID 21934132, 33167477]; alpha-pinene [PMID 32699268]; amiodarone [PMID 19774075]; aristolochic acid A [PMID 33212167]; benzo[a]pyrene [PMID 20064835, 22316170, 27901495]; benzo[a]pyrene diol epoxide I [PMID 19150397, 20382639]; benzo[e]pyrene [PMID 30157460]; bis(2-ethylhexyl) phthalate [PMID 31163220]; bisphenol A [PMID 27685785, 31675489]; calcitriol [PMID 21592394]; cannabidiol [PMID 27918106].
FGD4 is affected by cisplatin [PMID 21603599]; cobalt dichloride [PMID 19320972]; copper(II) sulfate [PMID 19549813]; crotonaldehyde [PMID 20471460]; cyclosporin A [PMID 25562108]; decabromodiphenyl ether [PMID 31675489]; dexamethasone [PMID 25047013, 28628672]; dorsomorphin [PMID 27188386]; formaldehyde [PMID 20655997]; indometacin [PMID 28628672]; leflunomide [PMID 28988120]; lipopolysaccharide [PMID 35811015]; melphalan [PMID 22363485]; methapyrilene [PMID 30157460]; nickel atom [PMID 23195993]; ozone [PMID 32699268]; paracetamol [PMID 29067470]; perfluorooctane-1-sulfonic acid [PMID 27153767]; phenylmercury acetate [PMID 26272509, 27188386]; potassium chromate [PMID 22714537]; progesterone [PMID 21795739]; silicon dioxide [PMID 25895662]; sodium arsenite [PMID 34032870]; sunitinib [PMID 31533062]; testosterone [PMID 21592394].
FGD4 is affected by trichostatin A [PMID 26705709]; tris(2-butoxyethyl) phosphate [PMID 29024780]; urethane [PMID 28818685]; valproic acid [PMID 23179753, 24383497, 24935251, 25979313, 26272509, 27188386 and 2 more]; volatile organic compound [PMID 32699268].